# potABCD

Organism: Escherichia coli K-12 MG1655
Source: RegulonDB 14.5
Location: 1181783-1185594, reverse strand
Promoter sequences: the transcription start is the capital letter

Genes in order:
1. potA (b1126): spermidine preferential ABC transporter ATP binding subunit
2. potB (b1125): spermidine preferential ABC transporter membrane subunit PotB
3. potC (b1124): spermidine preferential ABC transporter membrane subunit PotC
4. potD (b1123): spermidine preferential ABC transporter periplasmic binding protein

Transcription units:
- potA, potB, potC, potD. Unrated evidence, PMID 8244951.
